ZIC5: innate immunity interactions
Curated in InnateDB. Organism: Homo sapiens.

- ZIC5 interacts with CREB1 (physical association; ZIC5 dna). chromatin immunoprecipitation array, lymphocyte, chronic myeloid leukemia cell line, PMID 18160048